pyrroloquinoline quinone biosynthesis protein C coenzyme PQQ synthesis protein C (pqqC, PA1987)

Organism: Pseudomonas aeruginosa PAO1
Location: Cytoplasmic
General function: cofactor biosynthetic process, pyrroloquinoline quinone biosynthetic process, oxidation-reduction process